Complex: Ubiquitin E3 ligase (SMURF2, SMAD7) - TGF(beta)
Species: Homo sapiens
Database: CORUM
Description: SMAD7 mediates the interaction of SMURF2 with TGF-beta-receptor complex.
Synonyms: TGF-beta-receptor-SMAD7-SMURF2 complex
Functions: cytoplasm; ubiquitin-dependent protein catabolic process; transforming growth factor beta receptor signaling pathway; protein ubiquitination
Cell line: COS cells
Purification: anti tag coimmunoprecipitation
Reference: PMID 11163210

Subunits (4):
- SMAD7 (SMAD family member 7): Mothers against decapentaplegic homolog 7
- TGFBR1 (transforming growth factor beta receptor 1): TGF-beta receptor type-1
- TGFBR2 (transforming growth factor beta receptor 2): TGF-beta receptor type-2
- SMURF2 (SMAD specific E3 ubiquitin protein ligase 2): E3 ubiquitin-protein ligase SMURF2
